Scheme of carotenoid biosynthesis
Modular engineering for microbial production of carotenoids. Cheng Li, et al. Metab Eng Commun. 2020 Jun;10:e00118. PMC6938962, F1

Scheme of carotenoid biosynthesis. The whole metabolic pathway divides into four modules, striating from a carbon source and leading to carotenoids. Enzymes are as follows. Isoprene supplement module: (1) MVA pathway: ACCT, Acetoacetyl-CoA thiolase; HMGS, HMG-CoA synthase; HMGR, HMG-CoA reductase; MK, mevalonate kinase; PMK, phosphomevalonate kinase; MDD, mevalonate diphosphate decarboxylase; Idi: isopentenyl pyrophosphate isomerase. (2) MEP pathway: Dxs, 1-deoxy-D-xylulose 5-phosphate synthase; Dxr, 1-deoxy-D-xylulose 5-phosphate reductoisomerase; IspD, 2-C-methyl-D-erythritol 4-phosphate cytidylyltransferase; IspE, 4-diphosphocytidyl-2-C-methyl-D-erythritol kinase; IspF, 4-diphosphocytidyl-2-Cmethyl-D-erythritol kinase; IspG, 4-hydroxy-3-methylbut-2-en-1-yl diphosphate synthase; IspH, 4-hydroxy-3-methylbut-2-enyl diphosphate reductase. (3) IUP: CK, choline kinase; IPK, isopentenyl monophosphate kinase. Carotenoid biosynthesis module: CrtE, geranylgeranyl pyrophosphate synthase; CrtB, 15-cis-phytoene synthase; GFPPS, geranylfarnesyl diphosphate synthase. Abbreviations can be found in the appendix. The dashed arrows indicate multiple steps.
